GAR1: innate immunity interactions
Curated in InnateDB. Organism: Homo sapiens.

- RNF2 interacts with GAR1 (physical association). coimmunoprecipitation, epithelial cell, prostate gland, PMID 24457600; affinity chromatography technology, PMID 24457600